# L-glutamate:ferredoxin oxidoreductase (deaminating)
KEGG reaction R10086

[Equation]
L-Glutamate + 2 Oxidized ferredoxin + H2O <=> Ammonia + 2-Oxoglutarate + 2 Reduced ferredoxin + 2 H+

[Compounds]
* H2O (C00001, H2O)
* Ammonia (C00014, NH3)
* L-Glutamate (C00025, C5H9NO4)
* 2-Oxoglutarate (C00026, C5H6O5)
* H+ (C00080, H)
* Reduced ferredoxin (C00138)
* Oxidized ferredoxin (C00139)

[Substrate-product pairs]
* L-Glutamate / 2-Oxoglutarate (RC00006)
* Ammonia / L-Glutamate (RC02799)

[Enzymes]
* glutamate synthase (ferredoxin) (EC 1.4.7.1)

[Orthologs]
* glutamate synthase (ferredoxin) (GLU, gltS, K00284): Arabidopsis GLU2, GLU1

[Comment]
* the second step of two-step reaction (see R00021, R00256+R10086)

[Cross-references]
* RHEA: 32194
